Reaction: myo-inositol + Phosphatidate(2-) = 1-phosphatidyl-1D-myo-inositol(1-) + H2O
Not balanced or not checked.
Compounds:
- myo-inositol (MNXM1105941; chebi:17268), C6H12O6, charge 0, SMILES O[C@H]1[C@H](O)[C@@H](O)[C@H](O)[C@@H](O)[C@H]1O
- Phosphatidate(2-) (MNXM162299; biggM:pa_cho)
- 1-phosphatidyl-1D-myo-inositol(1-) (MNXM730338; biggM:pail_cho)
- H2O (WATER; mnx:WATER), H2O, charge 0, SMILES [H]O[H]

The same reaction in each source database:
- BiGG: H+ + Myo-Inositol + Phosphatidate(2-) = H2O H2O + 1-phosphatidyl-1D-myo-inositol(1-)

Names: RE3273

Source identifiers: BiGG RE3273C, BiGG RE3273G, BiGG RE3273R
MetaNetX MNXR103861
